Pla2g2f, phospholipase A2, group IIF (Mus musculus)

Lipid-related gene in the LIPID MAPS Proteome Database (LMP000793). Gene ID 26971. UniProt Q9QZT4.

Synonyms: -
Alternate names: group IIF secretory phospholipase A2; sPLA2-IIF; GIIF sPLA2; mGIIFsPLA2s; phosphatidylcholine 2-acylhydrolase 2F
Map Location: 4 D3 4
EC Number: 3.1.1.4
Biophysicochemical Properties: pH dependence: Optimum pH is 6.0-7.0. {ECO:0000269 PubMed:10531313};
Catalytic Activity: Phosphatidylcholine + H(2)O = 1- acylglycerophosphocholine + a carboxylate. {ECO:0000255 PROSITE- ProRule:PRU10035}.
Cofactor: Name=Ca(2+); Xref=ChEBI:CHEBI:29108; Note=Binds 1 Ca(2+) ion per subunit.;
Function: PA2 catalyzes the calcium-dependent hydrolysis of the 2- acyl groups in 3-sn-phosphoglycerides. Hydrolyzes phosphatidylglycerol with a stronger preference as compared to phosphatidylcholine. {ECO:0000269 PubMed:10531313}.
Similarity: Belongs to the phospholipase A2 family. {ECO:0000305}.
Subcellular Location: Secreted.
Tissue Specificity: Strongly expressed in testis. {ECO:0000269 PubMed:10531313}.
KEGG pathways: Fat digestion and absorption; Pancreatic secretion; Ras signaling pathway; Vascular smooth muscle contraction
GO function: calcium ion binding (IEA); phospholipase A2 activity (IEA)
GO process: lipid catabolic process (IEA); phospholipid metabolic process (IEA)
GO component: extracellular region (IEA)
Domains: Phospholipase A2; Phospholipase A2 domain; Phospholipase A2, active site